Environmental inputs on bud outgrowth
Unlocking the Multifaceted Mechanisms of Bud Outgrowth: Advances in Understanding Shoot Branching. Yundong Yuan, et al. Plants (Basel). 2023 Oct;12(20). PMC10610460, F3

Effects of environmental inputs on bud outgrowth. The roles of various environmental factors are indicated, and genes involved are depicted. Blue arrows represent promotion, while red-flat-ended lines denote inhibition. In this model, the abiotic factors like nutrients, light, temperature, and biotic stresses impact tillering significantly. Abbreviations: OsCYP19, Oryza sativa cytochrome P450 family 19; OsMAD57, Oryza sativa MADS-box protein 57; miR159, microRNA 159; PhyB, phytochrome B; TB1, TEOSINTE BRANCHED 1; OsNPF7.7, peptide transporters family 7.7; OsNRT1.1B. Oryza sativa Nitrate Transporter 1.1B; OsNR2, Oryza sativa NADH/NADPH-DEPENDENT NITRATE REDUCTASE 2; OsWRKY94, Oryza sativa WRKY transcription factor 94; TaNAC2-5A, Triticum aestivum NAC transcription factor 2-5A; miR393, microRNA 393; CK, cytokinin; SL, strigolactone; OsAFB, Oryza sativa AUXIN SIGNALING F-BOX 2; OsTIR1, Oryza sativa TRANSPORT INHIBITOR RESPONSE; OsTCP19, TEOSINTE BRANCHED1/CYCLOIDEA/PROLIFERATING CELL FACTOR 19; DLT, DWARF AND LOW-TILLERING; NSP1/2, Nodulation Signaling Pathway 1/2; Pi, phosphorus; OsHAK5, Oryza sativa High-Affinity K+ Transporter 5; K+, potassium; CCD7/8, Carotenoid cleavage dioxygenase 7/8.

Text mining of the figure suggests these Homo sapiens genes: CDAN1, ALDH3A2, RTN2, BCAR3, SH2D3A
